Pathway figure: Melatonin: Multi-Target Mechanism Against Diminished Ovarian Reserve Based on Network Pharmacology
Paper: Melatonin: Multi-Target Mechanism Against Diminished Ovarian Reserve Based on Network Pharmacology. Liuqing Yang, et al. Front Endocrinol (Lausanne). 2021;12:630504. PMC8095380, F7
Possible Homo sapiens genes, matched automatically to the figure's text: PIK3CA, HRAS, NOG, BAD, RORA, CHUK, MAK, MYB

Caption: Distribution of the potential therapeutic targets on significantly enriched pathways. The red nodes represent key genes, the yellow nodes represent overlapping targets of Melatonin and DOR targets, and the green nodes represent the other targets in estrogen signaling pathway and PI3K-AKT signaling pathway.
